(indol-3-yl)acetyl-L-aspartate hydrolase
Rhea reaction RHEA:60428

Enzyme classification: EC 3.5.1.134, (indol-3-yl)acetyl-L-aspartate hydrolase
Equation: (indol-3-yl)acetyl-L-aspartate + H2O = (indol-3-yl)acetate + L-aspartate
Left side:
- (indol-3-yl)acetyl-L-aspartate [N-(indole-3-acetyl)-L-aspartate(2−)]: CHEBI:133482; formula C14H12N2O5, charge -2; SMILES O=C([O-])C[C@H](NC(=O)Cc1c[nH]c2ccccc12)C(=O)[O-]
- H2O [water]: CHEBI:15377; formula H2O, charge 0; SMILES O
Right side:
- (indol-3-yl)acetate [indole-3-acetate]: CHEBI:30854; formula C10H8NO2, charge -1; SMILES O=C([O-])Cc1c[nH]c2ccccc12
- L-aspartate [L-aspartate(1−)]: CHEBI:29991; formula C4H6NO4, charge -1; SMILES [NH3+][C@@H](CC(=O)[O-])C(=O)[O-]
Reaction SMILES (left to right): O=C([O-])C[C@H](NC(=O)C/C1=C/NC2=CC=CC=C21)C(=O)[O-].[H]O[H]>>O=C([O-])CC1=CN/C2=C\C=C/C=C\12.[NH3+][C@@H](CC(=O)[O-])C(=O)[O-]
Status: approved, chemically balanced.

Enzymes curated in Swiss-Prot (1 proteins, 1 organisms):
- Enterobacter agglomerans (Erwinia herbicola) (Pantoea agglomerans): iaaspH, Indole-3-acetyl-aspartic acid hydrolase (O50173; physiological direction left-to-right; experimental; PMID:12226446, PMID:9747708)

Literature: PMID:9747708, PMID:12226446
